Guanosine Monophosphate
Macaca fascicularis, Comparative Toxicogenomics Database, MeSH D006157

Effects on cell and tissue processes:
- [Moxifloxacin inhibits the reaction [[Sodium Lactate co-treated with Pyruvates] results in increased gluconeogenesis]] which results in increased abundance of Guanosine Monophosphate, in Hepatocytes, Cells, Cultured (PMID 32004540)
